Candidate Homo sapiens genes, from OCR of the figure and alias matching: ELANE

Caption: Metabolic interactions of the l-arginine-NO pathway during sildenafil therapy. The bioavailability of NO is influenced by a complex of factors. Oxidative stress, hypoxia, and reduced intensity of redox reactions are accompanied by increased levels of free fatty acids mostly oleic, linoleic, and docosahexanoic (DHA) with subsequent elevation of hydroxynonenal (HNE), which impairs the activity of endothelial NO synthase (eNOS) prompting NO deficiency state. Moreover, elevated levels of HNE contribute to depletion of tetrahydrobiopterin (BH4) and, thus, can mediate uncoupling and generation of superoxide . Increased HNE is also associated with accumulation of the endogenous eNOS inhibitor asymmetric dimethylarginine . Moreover, HNE was demonstrated to suppress iNOS and inhibit NO formation due to activation of Nrf-2 . That notion is further supported by a study demonstrating HNE directly forming adducts with transcriptional inhibitor Keap-1. Sildenafil improves NO signaling by blocking phosphodiesterase type 5 and increasing intracellular cGMP level leading to relaxation of smooth muscle cells, reducing vascular remodeling and vasoconstriction. At the same time, long term potentiation of l-arginine-NO-system by sildenafil may trigger hyperactivation of various cGMP-dependent signaling pathways, excessive prooxidant activity and exhaustion of antioxidant potential, which results in distorted feedback regulation. Such metabolic derangements are reflected by reduced heart rate variability and worsening of its spectral structure. The efficacy of long-term sildenafil therapy may be improved by concomitant stimulation of free radical reactions (FRR), maintenance of pO2 and development of mild prooxidant activity, which can be achieved with administration of intermittent hypoxic training, use of flavonoids or various supplements used as the sources of PUFAs (fish, plant oils, etc.).
Paper: Sildenafil reduces signs of oxidative stress in pulmonary arterial hypertension: Evaluation by fatty acid composition, level of hydroxynonenal and heart rate variability. Khrystyna Semen, et al. Redox Biol. 2016 Apr;7:48-57. PMC4683386, F4
Pathway figure: Metabolic interactions of the l-arginine-NO pathway during sildenafil therapy
